# TGM1
Organism: Homo sapiens
Identifier: P22735
Protein name: Protein-glutamine gamma-glutamyltransferase K

Regulation collected from pathway and interaction resources:
Signalling regulators without a cited paper, each activates TGM1: PLAT [Wang]
E2F1 (Transcription factor E2F1) represses transcription of TGM1 [ExTRI, GEREDB, NTNU.Curated; PMID 10871839, 21248772]
FOSB+JUN complex induces transcription of TGM1 [ExTRI, TFactS; PMID 10974538, 9424084]
FOSB+JUNB complex induces transcription of TGM1 [ExTRI, TFactS; PMID 10974538, 9424084]
FOSB+JUND complex induces transcription of TGM1 [ExTRI, TFactS; PMID 10974538, 9424084]
FOSL1+JUN complex induces transcription of TGM1 [ExTRI, TFactS; PMID 10974538, 9424084]
FOSL1+JUNB complex induces transcription of TGM1 [ExTRI, TFactS; PMID 10974538, 9424084]
FOSL1+JUND complex induces transcription of TGM1 [ExTRI, TFactS; PMID 10974538, 9424084]
FOSL2+JUN complex induces transcription of TGM1 [ExTRI, TFactS; PMID 10974538, 9424084]
FOSL2+JUNB complex induces transcription of TGM1 [ExTRI, TFactS; PMID 10974538, 9424084]
FOSL2+JUND complex induces transcription of TGM1 [ExTRI, TFactS; PMID 10974538, 9424084]
FOS+JUN complex induces transcription of TGM1 [ExTRI, TFactS; PMID 10974538, 9424084]
FOS+JUNB complex induces transcription of TGM1 [ExTRI, TFactS; PMID 10974538, 9424084]
FOS+JUND complex induces transcription of TGM1 [ExTRI, TFactS; PMID 10974538, 9424084]
JUN complex induces transcription of TGM1 [ExTRI, TFactS; PMID 10974538, 9424084]
JUNB complex induces transcription of TGM1 [ExTRI, TFactS; PMID 10974538, 9424084]
JUNB+JUND complex induces transcription of TGM1 [ExTRI, TFactS; PMID 10974538, 9424084]
JUND complex induces transcription of TGM1 [ExTRI, TFactS; PMID 10974538, 9424084]
JUN+JUNB complex induces transcription of TGM1 [ExTRI, TFactS; PMID 10974538, 9424084]
JUN+JUND complex induces transcription of TGM1 [ExTRI, TFactS; PMID 10974538, 9424084]
HOXA7 (Homeobox protein Hox-A7) represses transcription of TGM1 [RegNetwork, SIGNOR, TRED, DoRothEA confidence D; PMID 11435435]
MYC (Myc proto-oncogene protein) regulates transcription of TGM1 [HTRIdb; PMID 18414489]
Binding partners, no direction known: MDK [HPRD, SPIKE; PMID 9384573, 16713569]; SEMG1 [HPRD, SPIKE; PMID 9523691, 16713569]

Intercellular roles and location: ecm regulator, extracellular, intracellular